MNXR95662: AKG transport via sodium symport

Reaction: 2-oxoglutarate [side 1] + 3 Na(+) [side 1] = 2-oxoglutarate [side 2] + 3 Na(+) [side 2]
Mass and charge balanced. Transport between compartments.
Compounds:
- 2-oxoglutarate (MNXM1368744; chebi:16810), C5H4O5, charge -2, SMILES O=C([O-])CCC(=O)C(=O)[O-]
- Na(+) (MNXM27; chebi:29101), Na, charge 1, SMILES [Na+]

The same reaction in each source database:
- BiGG AKGt4_3 (AKG transport via sodium symport): 2-Oxoglutarate [cytosol] + 3 Sodium [cytosol] = 2-Oxoglutarate [extracellular] + 3 Sodium [extracellular]
- Rhea 71939: 2-oxoglutarate(out) + 3 Na(+)(out) = 2-oxoglutarate(in) + 3 Na(+)(in)
- VMH AKGt4_3: 3 Sodium [extracellular] + 2-Oxoglutarate [extracellular] => 2-Oxoglutarate [cytosol] + 3 Sodium [cytosol]
